Relations of Homo sapiens LINC00312 in Comparative Toxicogenomics Database, through Pathway Commons
Pathway Commons computed the links between genes from records about chemicals. Many just mean that two genes share a chemical or a treatment in the cited papers.

LINC00312 has its expression controlled by ESR1 [PMID 19059307]; INS [PMID 28628672].
LINC00312 is affected by 15-acetyldeoxynivalenol [PMID 23792671]; 17beta-estradiol [PMID 19619570, 22574217]; 2,3,7,8-tetrachlorodibenzodioxine [PMID 19619570]; 3-isobutyl-1-methyl-7H-xanthine [PMID 28628672]; 4,4'-sulfonyldiphenol [PMID 28628672]; CGP 52608 [PMID 28238834]; Dasatinib [PMID 20579391]; Vitamin E [PMID 19244175]; benzo[a]pyrene [PMID 22316170]; bisphenol A [PMID 31601247]; bisphenol F [PMID 28628672]; cisplatin [PMID 27392435]; copper(II) sulfate [PMID 19549813]; cytarabine [PMID 21198554]; dexamethasone [PMID 28628672]; indometacin [PMID 28628672]; medroxyprogesterone acetate [PMID 20843944]; melphalan [PMID 22363485]; potassium chromate [PMID 22714537]; progesterone [PMID 21795739]; raloxifene hydrochloride [PMID 19059307]; silicon dioxide [PMID 23806026, 25895662]; tamoxifen [PMID 19059307]; trichostatin A [PMID 24935251]; triclosan [PMID 30510588].
LINC00312 is affected by valproic acid [PMID 24935251, 29154799].
LINC00312 is in a complex with RORA.